3-deoxy-D-manno-octulosonate biosynthesis in Escherichia coli O81 (strain ED1a)

Class: Carbohydrate biosynthesis

Sub-pathway: 3-deoxy-D-manno-octulosonate from D-ribulose 5-phosphate
Step 2 of 3: 2-dehydro-3-deoxyphosphooctonate aldolase, gene kdsA (ECED1_1363), UniProt B7MTZ9, EC 2.5.1.55
  D-arabinose 5-phosphate + phosphoenolpyruvate + H2O = 3-deoxy-alpha-D-manno-2-octulosonate-8-phosphate + phosphate [RHEA:14053]
  Location: Cytoplasm
  Evidence for the pathway: by sequence model
